TJP2 (tight junction protein 2 (zona occludens 2))
Signalling relations curated in SPIKE. Organism: Homo sapiens.

- Interacts with: YWHAG (IP) [PMID 15324660, 17353931]; YWHAZ (IP) [PMID 15324660, 17353931]; YWHAB (IP) [PMID 15324660, 17353931]; TRAF6 (IP) [PMID 17353931]; SCRIB (IP) [PMID 15975580]; BCR [PMID 15494376]; YWHAQ (IP) [PMID 17353931]; SFN [PMID 15778465]